Type: synthetic organic

Targets:
MT1 receptor [MTNR1A] (agonist, partial agonist; pKi 6.9; human; PMID 9089668, 10205014)
MT2 receptor [MTNR1B] (agonist, partial agonist; pKi 8.6-9.1; human; PMID 9089668, 10205014)

Ligand: GR 128107